MNXR104749: Thiocyanate exchange

Reaction: thiocyanate [side 1] = thiocyanate [side 2]
Mass and charge balanced. Transport between compartments.
Compounds:
- thiocyanate (MNXM1363636; chebi:18022), CNS, charge -1, SMILES N#C[S-]

The same reaction in each source database:
- BiGG EX_tcynt_e (Thiocyanate exchange): Thiocyanate [model boundary] = Thiocyanate [extracellular]
- BiGG TCYNTt (Thiocyanate transport via diffusion (cytosol to extracellular)): Thiocyanate [extracellular] = Thiocyanate [cytosol]
- BiGG TCYNTtex (Thiocyanate transport via diffusion (extracellular to periplasm)): Thiocyanate [periplasm] = Thiocyanate [extracellular]
- BiGG TCYNTtm (Thiocyanate transport via diffusion (mitochondrial)): Thiocyanate [cytosol] = Thiocyanate [mitochondrion]
- BiGG TCYNTtpp (Thiocyanate transport via diffusion periplasm to periplasm): Thiocyanate [cytosol] = Thiocyanate [periplasm]
- Rhea 75347: thiocyanate(in) = thiocyanate(out)
- ModelSEED rxn09287 (Thiocyanate transport via diffusion (extracellular to periplasm); TCYNTtex; Thiocyanate transport via diffusion): Thiocyanate [inside] = Thiocyanate [outside]
- ModelSEED rxn33745 (TR_met885_c_m; Thiocyanate transport via diffusion): Thiocyanate [inside] = Thiocyanate [outside]
- VMH TCYNTt: thiocyanate [cytosol] => thiocyanate [extracellular]
- VMH TCYNTtm: thiocyanate [mitochondrion] => thiocyanate [cytosol]
